microRNA: mmu-miR-669p-5p
Species: Mus musculus
Database: miRTarBase
Content: experimentally tested microRNA to target interactions; genes are those of the organism named

Weak evidence from HITS-CLIP, PMID 23142080 (3):
Cd8b1, Trip12, Xk

Weak evidence from HITS-CLIP, PMID 23597149 (4):
Proser3, Slc8a1, Trpc7, Zscan29

Weak evidence from HITS-CLIP, PMID 25083871 (4):
- Btaf1 (B-TFIID TATA-box binding protein associated factor 1)
- Ehhadh (enoyl-Coenzyme A, hydratase/3-hydroxyacyl Coenzyme A dehydrogenase)
- Lrtm1 (leucine-rich repeats and transmembrane domains 1)
- Slc31a2 (solute carrier family 31, member 2)
